Reaction: D-galactose + Monogalactosyldiacylglycerol (1-(9Z,12Z,15Z)-octadecatrienoyl,2-(7Z,10Z)-hexadecadienoyl, 18:3(9Z,12Z,15Z)/16:2(7Z,10Z)) = Digalactosyldiacylglycerol (1-(9Z,12Z,15Z)-octadecatrienoyl,2-(7Z,10Z)-hexadecadienoyl, 18:3(9Z,12Z,15Z)/16:2(7Z,10Z)) + H2O
Not balanced or not checked.
Compounds:
- D-galactose (MNXM1108176; chebi:4139), C6H12O6, charge 0, SMILES OC[C@H]1OC(O)[C@H](O)[C@@H](O)[C@H]1O
- Monogalactosyldiacylglycerol (1-(9Z,12Z,15Z)-octadecatrienoyl,2-(7Z,10Z)-hexadecadienoyl, 18:3(9Z,12Z,15Z)/16:2(7Z,10Z)) (MNXM146296; biggM:mgdg1839Z12Z15Z1627Z10Z)
- Digalactosyldiacylglycerol (1-(9Z,12Z,15Z)-octadecatrienoyl,2-(7Z,10Z)-hexadecadienoyl, 18:3(9Z,12Z,15Z)/16:2(7Z,10Z)) (MNXM146278; biggM:dgdg1839Z12Z15Z1627Z10Z)
- H2O (WATER; mnx:WATER), H2O, charge 0, SMILES [H]O[H]

The same reaction in each source database:
- ModelSEED: H2O + Digalactosyldiacylglycerol (1-(9Z,12Z,15Z)-octadecatrienoyl,2-(7Z,10Z)-hexadecadienoyl, 18:3(9Z,12Z,15Z)/16:2(7Z,10Z)) = Galactose + Monogalactosyldiacylglycerol (1-(9Z,12Z,15Z)-octadecatrienoyl,2-(7Z,10Z)-hexadecadienoyl, 18:3(9Z,12Z,15Z)/16:2(7Z,10Z))

Names: digalactosyl-diacylglycerol galactohydrolase (18:3(9Z,12Z,15Z)/16:2(7Z,10)); R_DGDGGH1839Z12Z15Z1627Z10Z

Source identifiers: ModelSEED rxn34910
MetaNetX MNXR180764
